# Mesaconate + H2O <=> L-threo-3-Methylmalate
KEGG reaction R03694

## Equation
Mesaconate + H2O <=> L-threo-3-Methylmalate

## Compounds
- H2O (C00001, H2O)
- Mesaconate (C01732, C5H6O4)
- L-threo-3-Methylmalate (C06029, C5H8O5)

## Substrate-product pairs
- Mesaconate / L-threo-3-Methylmalate (RC00977)

## Pathways
- C5-Branched dibasic acid metabolism (map00660)
